12-Hydroxy-13-O-D-glucuronoside-octadec-9Z-enoate (Homo sapiens): relations recorded in Recon X
The pairs below are inferred automatically from reactions and complexes. Any citations are for those, not for the pair itself.

12-Hydroxy-13-O-D-glucuronoside-octadec-9Z-enoate is produced from UDP-alpha-D-glucuronate(3-) [PMID 10933884].